Lysine - Staphylococcaceae
Staphylococcaceae, RegPrecise 3

Biological process: Lysine biosynthesis
Effector: Lysine
Regulator family: RF00168
Regulator type: RNA regulatory element
Genomes: Staphylococcus aureus subsp. aureus N315 (9 genes); Staphylococcus epidermidis ATCC 12228 (9 genes); Staphylococcus haemolyticus JCSC1435 (9 genes); Staphylococcus saprophyticus subsp. saprophyticus ATCC 15305 (9 genes); Staphylococcus carnosus subsp. carnosus TM300 (9 genes); Macrococcus caseolyticus JCSC5402 (9 genes); Staphylococcus capitis SK14 (9 genes)

Regulated gene orthologs, most conserved first:
- lysC (Aspartokinase (EC 2.7.2.4)): 7 of 7 genomes (SA1225, SE1073, SH1518, SSP1357, Sca_1037, MCCL_1048, STACA0001_1639)
- asd (Aspartate-semialdehyde dehydrogenase (EC 1.2.1.11)): 7 of 7 genomes (SA1226, SE1074, SH1517, SSP1356, Sca_1038, MCCL_1049, STACA0001_1640)
- dapB (Dihydrodipicolinate reductase (EC 1.3.1.26)): 7 of 7 genomes (SA1228, SE1076, SH1515, SSP1354, Sca_1040, MCCL_1051, STACA0001_1642)
- dapD (2,3,4,5-tetrahydropyridine-2,6-dicarboxylate N-acetyltransferase (EC 2.3.1.89)): 7 of 7 genomes (SA1229, SE1077, SH1514, SSP1353, Sca_1041, MCCL_1052, STACA0001_1643)
- dapL (N-acetyl-L,L-diaminopimelate deacetylase (EC 3.5.1.47)): 7 of 7 genomes (SA1230, SE1078, SH1513, SSP1352, Sca_1042, MCCL_1053, STACA0001_1644)
- dapX (Diaminopimelate epimerase alternative form predicted for S.aureus (EC 5.1.1.7)): 7 of 7 genomes (SA1231, SE1079, SH1512, SSP1351, Sca_1043, MCCL_1054, STACA0001_1645)
- lysA (Diaminopimelate decarboxylase (EC 4.1.1.20)): 7 of 7 genomes (SA1232, SE1080, SH1511, SSP1350, Sca_1044, MCCL_1055, STACA0001_1646)
- lysP (Lysine-specific permease): 7 of 7 genomes (SA1505, SE1356, SH1244, SSP1083, Sca_1287, MCCL_1346, STACA0001_2345)
- dapA (Dihydrodipicolinate synthase (EC 4.2.1.52)): 5 of 7 genomes (SA1227, SH1516, Sca_1039, MCCL_1050, STACA0001_1641)
